MNXR122136: RXN-8094.c

Reaction: H(+) + H2O2 + heptanoate = O2 + heptanal + H2O
Mass and charge balanced.
Compounds:
- H(+) (MNXM1; mnx:PROTON), H, charge 1, SMILES [H+]
- H2O2 (MNXM732620; chebi:16240), H2O2, charge 0, SMILES [H]OO[H]
- heptanoate (MNXM7416; chebi:32362), C7H13O2, charge -1, SMILES CCCCCCC(=O)[O-]
- O2 (MNXM735438; chebi:15379), O2, charge 0, SMILES O=O
- heptanal (MNXM8711; chebi:34787), C7H14O, charge 0, SMILES CCCCCCC=O
- H2O (WATER; mnx:WATER), H2O, charge 0, SMILES [H]O[H]
EC numbers: 1.2.3.1 (aldehyde oxidase)

The same reaction in each source database:
- MetaCyc RXN-8094: 1-heptanal + dioxygen + H2O => H+ + heptanoate + hydrogen peroxide
- ModelSEED rxn19119 (RXN-8094.c): H2O + O2 + Heptanal = H2O2 + H+ + HPA
